CoA-glutathione reductase
Rhea reaction RHEA:14617

Enzyme classification: EC 1.8.1.10, CoA-glutathione reductase
Equation: glutathione + NADP(+) + CoA = CoA-glutathione + NADPH + H(+)
Participants:
- glutathione [glutathionate(1−)]: CHEBI:57925; formula C10H16N3O6S, charge -1; SMILES [NH3+][C@@H](CCC(=O)N[C@@H](CS)C(=O)NCC(=O)[O-])C(=O)[O-]
- NADP(+) [NADP(3−)]: CHEBI:58349; formula C21H25N7O17P3, charge -3; SMILES NC(=O)c1ccc[n+]([C@@H]2O[C@H](COP(=O)([O-])OP(=O)([O-])OC[C@H]3O[C@@H](n4cnc5c(N)ncnc54)[C@H](OP(=O)([O-])[O-])[C@@H]3O)[C@@H](O)[C@H]2O)c1
- CoA [coenzyme A(4−)]: CHEBI:57287; formula C21H32N7O16P3S, charge -4; SMILES CC(C)(COP(=O)([O-])OP(=O)([O-])OC[C@H]1O[C@@H](n2cnc3c(N)ncnc32)[C@H](O)[C@@H]1OP(=O)([O-])[O-])[C@@H](O)C(=O)NCCC(=O)NCCS
- CoA-glutathione [CoA-glutathione(5−)]: CHEBI:60023; formula C31H46N10O22P3S2, charge -5; SMILES CC(C)(COP(=O)([O-])OP(=O)([O-])OC[C@H]1O[C@@H](n2cnc3c(N)ncnc32)[C@H](O)[C@@H]1OP(=O)([O-])[O-])[C@@H](O)C(=O)NCCC(=O)NCCSSC[C@H](NC(=O)CC[C@H]([NH3+])C(=O)[O-])C(=O)NCC(=O)[O-]
- NADPH [NADPH(4−)]: CHEBI:57783; formula C21H26N7O17P3, charge -4; SMILES NC(=O)C1=CN([C@@H]2O[C@H](COP(=O)([O-])OP(=O)([O-])OC[C@H]3O[C@@H](n4cnc5c(N)ncnc54)[C@H](OP(=O)([O-])[O-])[C@@H]3O)[C@@H](O)[C@H]2O)C=CC1
- H(+) [hydron]: CHEBI:15378; formula H, charge 1; SMILES [H+]
Reaction SMILES (left to right): [NH3+][C@@H](CCC(=O)N[C@@H](CS)C(=O)NCC(=O)[O-])C(=O)[O-].NC(=O)C1=CC=C[N+]([C@@H]2O[C@H](COP(=O)([O-])OP(=O)([O-])OC[C@H]3O[C@@H](N4C=NC5=C4N=CN=C5N)[C@H](OP(=O)([O-])[O-])[C@@H]3O)[C@@H](O)[C@H]2O)=C1.CC(C)(COP(=O)([O-])OP(=O)([O-])OC[C@H]1O[C@@H](N2C=NC3=C2N=CN=C3N)[C@H](O)[C@@H]1OP(=O)([O-])[O-])[C@@H](O)C(=O)NCCC(=O)NCCS>>CC(C)(COP(=O)([O-])OP(=O)([O-])OC[C@H]1O[C@@H](N2C=NC3=C2N=CN=C3N)[C@H](O)[C@@H]1OP(=O)([O-])[O-])[C@@H](O)C(=O)NCCC(=O)NCCSSC[C@H](NC(=O)CC[C@H]([NH3+])C(=O)[O-])C(=O)NCC(=O)[O-].NC(=O)C1=CN([C@@H]2O[C@H](COP(=O)([O-])OP(=O)([O-])OC[C@H]3O[C@@H](N4C=NC5=C4N=CN=C5N)[C@H](OP(=O)([O-])[O-])[C@@H]3O)[C@@H](O)[C@H]2O)C=CC1.[H+]
Status: approved, chemically balanced.
Gene Ontology function: GO:0050452 CoA-glutathione reductase (NADPH) activity
Cross-references: MetaCyc COA-GLUTATHIONE-REDUCTASE-NADPH-RXN; KEGG R05714

Literature: PMID:334266, PMID:4151341, PMID:4390951
